Reaction: His-His-Lys (MNXM744742) [side 1] = His-His-Lys (MNXM744742) [side 2]
Mass and charge balanced. Transport between compartments.
Compounds:
- His-His-Lys (MNXM744742; chebi:164531), C18H28N8O4, charge 0, SMILES NCCCC[C@H](NC(=O)[C@H](CC1=CN=CN1)NC(=O)[C@@H](N)CC1=CN=CN1)C(=O)O

The same reaction in each source database:
- BiGG: Histidyl-Histidyl-Lysine [model boundary] = Histidyl-Histidyl-Lysine [extracellular]

Names: Exchange of HisHisLys

Source identifiers: BiGG EX_hishislys_e
MetaNetX MNXR156832
